DDT
Musca domestica, Comparative Toxicogenomics Database, MeSH D003634

DDT results in increased activity of protein:
- ANPEP, RNPEP (PMID 9755473)
